Signal transduction induced in endothelial cells by growth factor receptors involved in angiogenesis
Signal transduction induced in endothelial cells by growth factor receptors involved in angiogenesis. Erhard Hofer, et al. Thromb Haemost. ;97(3):355-363. PMC2879321, F1

Major characteristic pathways activated by VEGF-A/VEGF receptor-2 and in part distinct from pathways induced by the IL-1 and EGF receptors in endothelial cells are shown. VEGF-A couples via Tyr1175 to PLC-γ (, ) activating the Ca++/calcineurin and PKC/MAPK pathways. This leads to the induction of the transcription factors NFAT and EGR-1, which are important for part of the VEGF-induced gene repertoire and the angiogenic/proliferative response (-, ) (G. Schabbauer and E. Hofer, in preparation). Other pathways activated lead via PI3K/Akt, TsAd, Src and p38 to the promotion of survival, migration and potentially permeability, respectively (, , , ). The IL-1 receptor induces genes to a large extent via NF-κB (, ). A significant fraction of the NF-κB-induced genes appears to be also upregulated by VEGF-A-induced NFAT. EGF seems to induce the MAPK pathway via Ras and does not activate NFAT () (Schweighofer B and Hofer E, in preparation). Neither VEGF-A nor EGF trigger NF-κB activation to a significant extent ().

Candidate Homo sapiens genes, from OCR of the figure and alias matching: EGFR, SRC, MYD88, GRB2, KY, EGR1
